Protein: TIGIT (T cell immunoreceptor with Ig and ITIM domains)
Organism: Homo sapiens
Source: PhosphoSitePlus regulatory sites
Protein type: Cell surface; Membrane protein, integral
UniProt: Q495A1

Modified sites with a known effect (1):
- Y225 phosphorylation: DCAELHDyFNVLSYR | function: molecular association, regulation | process: signaling pathway regulation | protein binding: GRB2 (induced); SHIP (induced) | note: Grb2 enhances SHIP1 binding to TIGIT; inhibits NK cell activity by suppressing PI3K and MAPK signaling | PMID 23154388
